Baccatin III (cpd08698) in ModelSEED biochemistry

formula C31H38O11, charge 0, mass 586.0; SMILES CC(=O)O[C@H]1C(=O)[C@@]2(C)[C@H]([C@H](OC(=O)c3ccccc3)[C@]3(O)C[C@H](O)C(C)=C1C3(C)C)[C@]1(OC(C)=O)CO[C@@H]1C[C@@H]2O; InChIKey OVMSOCFBDVBLFW-VHLOTGQHSA-N

Synonyms: 5beta,20-epoxy-1,7beta,13alpha-trihydroxy-9-oxotax-11-ene-2alpha,4alpha,10beta-triyl 4,10-diacetate 2-benzoate; [2aR-(2aalpha,4beta,4abeta,6beta,9alpha,11alpha,12alpha,12aalpha,12balpha)]-6,12b-bis(acetyloxy)-12-(benzoyloxy)-1,2a,3,4,4a,6,9,10,11,12,12a,12b-dodecahydro-4,9,11-trihydroxy-4a,8,13,13-tetramethyl-7,11-methano-5H-cyclodeca(3,4)benz(1,2-b)oxet-5-one

KEGG C11900; MetaCyc BACCATIN-III; ChEBI 32898

Formed in:
- Acetyl-CoA + 10-Deacetylbaccatin III <=> CoA + Baccatin III (rxn04184, EC 2.3.1.167)
- Paclitaxel => Baccatin III (rxn04193)
- 3'-N-Debenzoyl-2'-deoxytaxol => Baccatin III (rxn11708)
Consumed in:
- Baccatin III + beta-Phenylalanoyl-CoA <=> CoA + 3'-N-Debenzoyl-2'-deoxytaxol (rxn12021, EC 2.3.2.-)
- Baccatin III + (3R)-3-amino-3-phenylpropanoyl-CoA <=> CoA + N-debenzoyl-(3'-RS)-2'-deoxytaxol (rxn25197, EC 2.3.1.-)